Regulon: ylbH regulon
Organism: Bacillus halodurans C-125
Source: RegPrecise 3
Regulator type: RNA regulatory element
Size: 2 genes in 1 operons
Method: comparative genomics reconstruction; positions are relative to the first gene's start codon
Regulator family: RF00516
Regulog: ylbH - Bacillales

Regulated operons:
Operon ylbH-coaD
  Element: AATAAAAAAATCCCC... at -313 (score 84.9)
  ylbH (BH2590): Ribosomal RNA small subunit methyltransferase D (EC 2.1.1.-)
  coaD (BH2589): Phosphopantetheine adenylyltransferase (EC 2.7.7.3)
